# Mce2R regulon

Organism: Mycobacterium tuberculosis H37Rv
Source: RegPrecise 3
Regulator type: Transcription factor
Size: 10 genes in 1 operons
Method: comparative genomics reconstruction; positions are relative to the first gene's start codon

Regulated operons:
- mce2R-yrbE2A-yrbE2B-mce2A-mce2B-Rv0590A-mce2C-mce2D-lprL-mce2F. Site: GGTGTCGGTCTGACCACTTGA at -52 (score 5.3). Genes: mce2R (Rv0586): Putative transcriptional regulator, GntR family; yrbE2A (Rv0587): hypothetical protein Rv0587; yrbE2B (Rv0588): hypothetical protein Rv0588; mce2A (Rv0589): MCE-family protein Mce2A; mce2B (Rv0590): virulence factor mce family protein; Rv0590A: MCE-FAMILY RELATED PROTEIN; mce2C (Rv0591): Virulence factor mce family protein; mce2D (Rv0592): virulence factor mce family protein; lprL (Rv0593): virulence factor Mce family protein; mce2F (Rv0594): virulence factor mce family protein.

Biological process: Fatty acid metabolism
Regulator family: GntR/Others
Regulator locus tag: Rv0586
Regulog: Mce2R - Mycobacteriaceae
